Organism: Homo sapiens

Complexes listed under this subunit:
[this subunit] x4 [PDB; PDB:4abm]
BROX, [this subunit] [PDB; PDB:3um3]
PDCD6IP, [this subunit] [PDB; PDB:3c3q]
PTPN23 x2, [this subunit] [PDB; PDB:5mk2]
HT_SC_Cluster268: VPS4B, KATNAL2, CHMP4C, KATNAL1, CHMP4A, [this subunit], VPS4A [Compleat]
ESCRT III complex: RNF103, CHMP2A, CHMP7, CHMP4C, CHMP6, CHMP4A, [this subunit], CHMP3 x2 [Compleat; PMID 12194857]
ESCRT-III complex: CHMP2A, CHMP1B, CHMP4C, CHMP6, CHMP4A, [this subunit], CHMP1A, CHMP5, CHMP2B, CHMP3 [CORUM, Compleat; PMID 14519844]
ESCRT-III: CHMP2A, CHMP1B, CHMP7, CHMP4C, CHMP6, CHMP4A, [this subunit], CHMP1A, CHMP5, CHMP2B, CHMP3 [ComplexPortal, SIGNOR; PMID 24034610, 24456136, 26775243, 14755292, 25150593; PDB:2GD5]
HT_DM_Cluster22: RNF103, IRS4, CHMP2A, FLOT1, IRS1, IST1, GAB1, FLOT2, GAB4, CHMP1B, BRK1, GAB3, MIB2, CHMP4C, CHMP4A, [this subunit], CHMP5, GAB2, CHMP2B, CHMP3 x2, IRS2 [Compleat; PMID 22036573]

Subunit: CHMP4B